MNXR201838: mannosyl-glycoprotein endo-beta-N-acetylglucosaminidase

Reaction: N(4)-(N-acetyl-beta-D-glucosaminyl)-L-asparaginyl-[protein] (MNXM1090485) + an oligosaccharide-(1->3)-[oligosaccharide-(1->6)]-beta-D-Man-(1->4)-D-GlcNAc (MNXM1561192) = an N(4)-(oligosaccharide-(1->3)-[oligosaccharide-(1->6)]-beta-D-Man-(1->4)-beta-D-GlcNAc-(1->4)-alpha-D-GlcNAc)-L-asparaginyl-[protein] (MNXM1563379) + H2O (WATER)
Not balanced or not checked.
Compounds:
- N(4)-(N-acetyl-beta-D-glucosaminyl)-L-asparaginyl-[protein] (MNXM1090485; rheaG:12603)
- an oligosaccharide-(1->3)-[oligosaccharide-(1->6)]-beta-D-Man-(1->4)-D-GlcNAc (MNXM1561192; chebi:192715), C14H23NO11*2, charge 0, SMILES [*]OC[C@H]1O[C@@H](O[C@H]2[C@H](O)[C@@H](NC(C)=O)C(O)O[C@@H]2CO)[C@@H](O)[C@@H](O[*])[C@@H]1O
- an N(4)-(oligosaccharide-(1->3)-[oligosaccharide-(1->6)]-beta-D-Man-(1->4)-beta-D-GlcNAc-(1->4)-alpha-D-GlcNAc)-L-asparaginyl-[protein] (MNXM1563379; rheaG:18176)
- H2O (WATER; mnx:WATER), H2O, charge 0, SMILES [H]O[H]
EC numbers: 3.2.1.96 (mannosyl-glycoprotein endo-beta-N-acetylglucosaminidase)

The same reaction in each source database:
- Rhea 73067: an N(4)-(oligosaccharide-(1->3)-[oligosaccharide-(1->6)]-beta-D-Man-(1->4)-beta-D-GlcNAc-(1->4)-beta-D-GlcNAc)-L-asparaginyl-[protein] + H2O = an oligosaccharide-(1->3)-[oligosaccharide-(1->6)]-beta-D-Man-(1->4)-D-GlcNAc + N(4)-(N-acetyl-beta-D-glucosaminyl)-L-asparaginyl-[protein]
